Pathway figure: Schematic summary of SP-D’s role in lung cancer progression
Paper: Pulmonary surfactant protein D reduces lung cancer progression associated with decreased IL-4/STAT6 signaling. Ali Mohammadi, et al. NPJ Precis Oncol. 2026;10(NA). PMC13099962, F7
Text mining of the figure suggests these Homo sapiens genes: IL4, IL13RA1, IL13, STAT6

Caption: To investigate the role of SFTPD in lung cancer we employed a integrative analysis of multimodal clinical datasets, b in vitro analysis of migration, receptor interaction and signaling pathways and c in vivo models. In this study we show: 1 that SFTPD expression decreases in transformed epithelial cells during tumor development and therefore do not affect IL-4 signaling promoting cancer progression, 2 overexpression of SFTPD in cancer cells or restoration of alveolar SP-D levels by intranasal administration of exogenous SP-D reduces cancer progression through inhibition of the IL-4/STAT6 signaling pathway in lung cancer cells
